# 1,6-Dihydrocarveol
KEGG compound C18017
Also called: 8-p-Menthen-2-ol; 6-Methyl-3-isopropenylcyclohexanol; Menth-8-en-2-ol

Properties:
- Formula: C10H18O
- Exact mass: 154.1358
- Mol weight: 154.25

Reactions:
- 1,6-Dihydrocarveol + NAD+ <=> Dihydrocarvone + NADH + H+ (R08918, EC 1.1.1.296)

Classification:
- Lipids > PR  Prenol lipids > PR01 Isoprenoids > PR0102 C10 isoprenoids (monoterpenes) > PR010209 Menthane monoterpenoids

Comment:
- Generic compound in reaction hierarchy
- Eight stereoisomers
- (1R,2R,4R)
- (1R,2R,4S)
- (1R,2S,4R)
- (1R,2S,4S)
- (1S,2R,4R)
- (1S,2R,4S)
- (1S,2S,4R)
- (1S,2S,4S)

Cross-references:
- CAS: 619-01-2
- PubChem: 96024237
- NIKKAJI: J7.040H
